A KEGG ortholog group

Functional classification
* KEGG Orthology (KO) > Brite Hierarchies > Protein families: genetic information processing > Ribosome biogenesis
* Ribosome biogenesis > Eukaryotic type > Pre-60S particles > Other pre-60S particles

The ortholog described above: AdoMet-dependent rRNA methyltransferase SPB1
KEGG ortholog K14857
Symbol: SPB1, FTSJ3
EC: 2.1.1.-

Genes in model organisms
* Homo sapiens (human): FTSJ3
* Mus musculus (house mouse): Ftsj3
* Drosophila melanogaster (fruit fly): CG8939
* Caenorhabditis elegans (nematode): H06I04.3
* Saccharomyces cerevisiae (budding yeast): SPB1
* Arabidopsis thaliana (thale cress): AT4G25730
* Rattus norvegicus (rat): Ftsj3
* Danio rerio (zebrafish): ftsj3
* Schizosaccharomyces pombe (fission yeast): spb1
* Oryza sativa japonica (Japanese rice): 4339641

Cross-references
* COG: COG0293
* GO: 0008650 0016435

References
* Bassler J et al. The AAA-ATPase Rea1 drives removal of biogenesis factors during multiple stages of 60S ribosome assembly. Mol Cell 38:712-21 (2010) doi:10.1016/j.molcel.2010.05.024
* Morello LG et al. The human nucleolar protein FTSJ3 associates with NIP7 and functions in pre-rRNA processing. PLoS One 6:e29174 (2011) doi:10.1371/journal.pone.0029174
* Lapeyre B and Purushothaman SK. Spb1p-directed formation of Gm2922 in the ribosome catalytic center occurs at a late processing stage. Mol Cell 16:663-9 (2004) PMID:15546625 [EC:2.1.1.167]
